MNXR147289: acyl-[acyl-carrier-protein]:NAD+ oxidoreductase

Reaction: NADH + a trans-2-enoyl-[acyl-carrier protein] = Acyl-[acyl-carrier protein] + NAD(+)
Not balanced or not checked.
EC numbers: 1.3.1.9 (enoyl-[acyl-carrier-protein] reductase (NADH))

The same reaction in each source database:
- KEGG R01403 (acyl-[acyl-carrier-protein]:NAD+ oxidoreductase): Acyl-[acyl-carrier protein] + NAD+ <=> trans-2,3-Dehydroacyl-[acyl-carrier protein] + NADH + H+
